Negative Regulation of PRR-induced signalling
Pattern recognition receptors in fungal immunity. Emmanuel C. Patin, et al. Semin Cell Dev Biol. 2019 May;89:24-33. PMC6461132, F3

Negative Regulation of PRR-induced signalling. (A) Dectin-1 binds β-glucan particles (such as yeasts) to form the “phagocytic synapse”. The physical interaction between particulate β-glucan and Dectin-1 results in exclusion of CD45 and CD148 tyrosine phosphatases from the synapse. This facilitates Dectin-1 signalling via Src/Syk activation. Soluble β-glucans are unable to exclude the tyrosine phosphatases from the synapse therefore Dectin-1 signalling is blocked by the inhibitory activity of CD45 and CD148. (B) CLR activation results in their ubiquitination and degradation in a Syk-dependent manner. Cbl-b mediates ubiquitination of the activated CLRs through Syk. The ubiquitinated CLRs are then sorted into lysosomes for degradation by an endosomal sorting complex required for transport (ESCRT) system. Additionally, Cbl-b has been shown to target MyD88 and TRIF for degradation following phsophorylation by Syk. Lastly, Cbl-b potentially targets NLRP3 for degradation. (C) C. albicans is recognised by Dectin-1, leading to activation of NFAT and Jnk1. NFAT induces CD23 expression and production of nitric oxide. In the absence of Jnk1, NFAT activation, CD23 and nitric oxide levels are increased compared to WT cells. (D) β-glucans induce expression of miR-146a via a Dectin-1-Syk-NFκB pathway. MiR-146a negatively regulates Dectin-1 signalling by supressing NFκB activation.

Possible Homo sapiens genes, matched automatically to the figure's text: SYK, NLRP3, BCL10, NOS2
